Possible Homo sapiens genes, matched automatically to the figure's text: PPIC, EN2, AN, ECD, ERFL

Caption: Red indicates the genes upregulated in WT compared with WS plants, and green indicates the downregulated genes.
Paper: Tolerant and Susceptible Sesame Genotypes Reveal Waterlogging Stress Response Patterns. Linhai Wang, et al. PLoS One. 2016;11(3):e0149912. PMC4774966, F5
Pathway figure: Tolerant and Susceptible Sesame Genotypes Reveal Waterlogging Stress Response Patterns
